Families of one transporter superfamily:

9.B.142 - The Integral membrane Glycosyltransferase family 39 (GT39) Family9.B.144 - The DUF3367 (DUF3367) Family
9.B.183 - The Wzy Glycosyltransferase (EpsG) Family,
9.B.225 - The Mannosyl Transferase (MptB) Family
9.B.239 - The Uncharacterized Bacterial 10 - 13 TMS Protein (UBP2) Family
9.B.346 - The Uncharacterized Archaeal 4 or 6 TMS Protein (UA4,6P) Family

Together, these records describe Glycosyl/Acyl Transferase (GAT) Superfamily (Transporter Classification Database).